3,4-dihydroxyphenylglycol
Homo sapiens, Comparative Toxicogenomics Database, MeSH C010117

Interactions in context:
- COMT protein results in increased methylation of 3,4-dihydroxyphenylglycol (PMID 11160877)
